kitb (ZFIN:ZDB-GENE-050916-2)
Organism: Danio rerio
Type: Gene Ontology causal activity model

Annotated activities:
- kitb acts causally upstream of or within embryonic hemopoiesis [mutant phenotype: PMID 29779898]